L-lysine biosynthesis VI (MetaCyc pathway; reactions matched in BKMS-react)

- amino-acid racemase (EC 5.1.1.10) [Escherichia coli K-12 ygeA; Bacillus subtilis subsp. subtilis str. 168 racX]; diaminopimelate epimerase (EC 5.1.1.7) [Escherichia coli K-12 dapF; Arabidopsis thaliana DAPF; Bacillus subtilis subsp. subtilis str. 168 dapF]: LL-2,6-diaminoheptanedioate = meso-diaminoheptanedioate
   note: natural substrates
   ids: KEGG R02735; MetaCyc DIAMINOPIMEPIM-RXN; SABIO-RK 2622; BRENDA BR175
- LL-diaminopimelate aminotransferase (EC 2.6.1.83) [Arabidopsis thaliana DAP]: LL-2,6-diaminoheptanedioate + 2-oxoglutarate = (S)-2,3,4,5-tetrahydropyridine-2,6-dicarboxylate + L-glutamate + H2O
   note: natural substrates
   ids: KEGG R07613; MetaCyc RXN-7737; SABIO-RK 12290; BRENDA BR48748,BS424856
- diaminopimelate decarboxylase (EC 4.1.1.20) [Escherichia coli K-12 lysA; Arabidopsis thaliana LYSA1, LYSA2; Bacillus subtilis subsp. subtilis str. 168 lysA]: meso-2,6-Diaminoheptanedioate = L-lysine + CO2
   note: natural substrates
   ids: KEGG R00451; MetaCyc DIAMINOPIMDECARB-RXN; SABIO-RK 890; BRENDA BR281,BS390203,BS416933
- 4-hydroxy-tetrahydrodipicolinate synthase (EC 4.3.3.7) [Escherichia coli K-12 dapA; Arabidopsis thaliana DHDPS1, DHDPS2; Bacillus subtilis subsp. subtilis str. 168 dapA]: pyruvate + L-aspartate-4-semialdehyde = (2S,4S)-4-hydroxy-2,3,4,5-tetrahydrodipicolinate + H2O
   note: natural substrates
   ids: MetaCyc DIHYDRODIPICSYN-RXN; SABIO-RK 16203; BRENDA BR3399
- aspartate-semialdehyde dehydrogenase (EC 1.2.1.11) [Saccharomyces cerevisiae S288C HOM2; Escherichia coli K-12 asd; Bacillus subtilis subsp. subtilis str. 168 asd]: L-aspartate 4-semialdehyde + phosphate + NADP+ = L-4-aspartyl phosphate + NADPH + H+
   note: natural substrates
   ids: KEGG R02291; MetaCyc ASPARTATE-SEMIALDEHYDE-DEHYDROGENASE-RXN; SABIO-RK 2255; BRENDA BR36772
- aspartate kinase (EC 2.7.2.4) [Saccharomyces cerevisiae S288C HOM3; Escherichia coli K-12 thrA, metL, lysC; Arabidopsis thaliana AK1, AK2, AK3, AKHSDH1, AKHSDH2; Bacillus subtilis subsp. subtilis str. 168 dapG, lysC, yclM]: ATP + L-aspartate = ADP + 4-phospho-L-aspartate
   note: natural substrates
   ids: KEGG R00480; MetaCyc ASPARTATEKIN-RXN; SABIO-RK 912; BRENDA BR47827
- 4-hydroxy-tetrahydrodipicolinate reductase (EC 1.17.1.8) [Escherichia coli K-12 dapB; Arabidopsis thaliana DAPB1, DAPB2; Bacillus subtilis subsp. subtilis str. 168 dapB]: (S)-2,3,4,5-tetrahydropyridine-2,6-dicarboxylate + NADP+ + H2O = (2S,4S)-4-hydroxy-2,3,4,5-tetrahydrodipicolinate + NADPH + H+
   note: NAD+ (see R04198); Studies of the enzyme from the bacterium |FRAME: TAX-562| have shown that the enzyme accepts |FRAME: CPD-14443| and not |FRAME: 2-3-DIHYDRODIPICOLINATE| as originally thought |CITS: [20503968]|.; natural substrates
   ids: KEGG R04199; MetaCyc RXN-14014; BRENDA BR36807
- 4-hydroxy-tetrahydrodipicolinate reductase (EC 1.17.1.8) [Escherichia coli K-12 dapB; Arabidopsis thaliana DAPB1, DAPB2; Bacillus subtilis subsp. subtilis str. 168 dapB]: (S)-2,3,4,5-tetrahydropyridine-2,6-dicarboxylate + NAD+ + H2O = (2S,4S)-4-hydroxy-2,3,4,5-tetrahydrodipicolinate + NADH + H+
   note: NADP+ (see R04199); Studies of the enzyme from the bacterium |FRAME: TAX-562| have shown that the enzyme accepts |FRAME: CPD-14443| and not |FRAME: 2-3-DIHYDRODIPICOLINATE| as originally thought |CITS: [20503968]|.; natural substrates
   ids: KEGG R04198; MetaCyc RXN-14014_WOP; BRENDA BR36807_WOP
Gene names in square brackets are Swiss-Prot proteins with that EC number.